hdlbpa (ZFIN:ZDB-GENE-030131-2032)
GO-CAM causal activity model. Organism: Danio rerio.

Annotated activities:
- hdlbpa acts causally upstream of or within cellular response to estrogen stimulus [direct assay: PMID 18618001]